Hexanoyl-ACP (cpd11472) in ModelSEED biochemistry

formula C17H31N2O8PRS, charge -2, mass 455.0; SMILES *[NH2+][C@@H](COP(=O)([O-])OCC(C)(C)[C@@H](O)C(=O)NCCC(=O)NCCSC(=O)CCCCC)C(*)=O

Synonyms: Hexanoyl-ACP (n-C6:0ACP); Hexanoyl-ACPs; Hexanoyl-[acp]; Hexanoyl-[acyl-carrier protein]; O-(S-hexanoylpantetheine-4'-phosphoryl)-L-serine residue; O-(S-hexanoylpantetheine-4'-phosphoryl)-L-serine(1-) residue; a 5-hexanoyl-[acp]; a 5-hexanoyl-[acyl-carrier protein]

KEGG C05749; MetaCyc Hexanoyl-ACPs; ChEBI 78459; BiGG hexACP

Formed in:
- Hexanoyl-ACP [inside] <=> Hexanoyl-ACP [outside] (rxn13154)
- ATP + Hexanoate + ACP <=> PPi + AMP + H+ + Hexanoyl-ACP (rxn45640)
Consumed in:
- NAD + Hexanoyl-ACP <=> NADH + H+ + (2E)-Hexenoyl-[acp] (rxn05326, EC 1.3.1.9, 2.3.1.86)
- H+ + Hexanoyl-ACP + Malonyl-acyl-carrierprotein- <=> CO2 + 3-oxooctanoyl-acp + ACP (rxn05350, EC 2.3.1.179, 2.3.1.180)
- NADP + Hexanoyl-ACP <=> NADPH + H+ + (2E)-Hexenoyl-[acp] (rxn05357, EC 1.3.1.10, 1.3.1.39)
- 2 H+ + Malonyl-CoA + Hexanoyl-ACP <=> CoA + CO2 + 3-oxooctanoyl-acp (rxn25738, EC 2.3.1.41)
- 7 H+ + 7 Malonyl-CoA + Hexanoyl-ACP <=> 2 H2O + 7 CoA + 7 CO2 + ACP + norsolorinate anthrone (rxn40096, EC 2.3.1.221)
- O2 + 2 H+ + Hexanoyl-ACP + 2 Reduced-ferredoxins <=> 2 H2O + 2 Oxidized-ferredoxins + 5-hexenoyl-ACPs (rxn44341)
- O2 + 2 H+ + Hexanoyl-ACP + 2 reduced [2Fe-2S]-[ferredoxin] <=> 2 H2O + 2 oxidized [2Fe-2S]-[ferredoxin] + 5-hexenoyl-[ACP] (rxn52312)
- 2 O2 + 4 H+ + Hexanoyl-ACP + 4 Reduced-ferredoxins <=> 4 H2O + 4 Oxidized-ferredoxins + 5-hexynoyl-ACPs (rxn58297)
- 2 O2 + 2 2-Oxoglutarate + 2 H+ + 2 Cl- + Hexanoyl-ACP <=> 2 H2O + 2 CO2 + 2 Succinate (rxn60196)